Pathway figure: Research progress on the mechanism of curcumin anti-oxidative stress based on signaling pathway
Paper: Research progress on the mechanism of curcumin anti-oxidative stress based on signaling pathway. Jie Cui, et al. Front Pharmacol. 2025;16(NA). PMC12009910, F3
Automatic matches of the figure's words to Homo sapiens gene names (unchecked): TAB1, TAB2, TAB3

Caption: NF-κB signaling pathway: curcumin can reduce the interaction between TAK1 and TAB1, inhibit the degradation of IκBα in cytoplasm, and up-regulate antioxidant gene expression regulation, thus alleviating the oxidative stress driven by inflammatory factors
